Regulon: ModE3 regulon
Species: Ralstonia eutropha H16
Database: RegPrecise 3
Biological process: Tungsten homeostasis
Effector: Tungsten
Regulator family: ModE
Regulator locus tag: H16_A1020
Regulog: ModE3 - Ralstonia
Regulator type: Transcription factor
Regulation mode: repressor (activator)
Size: 6 genes in 2 operons
Method: comparative genomics reconstruction; positions are relative to the first gene's start codon

Regulated operons:
Operon tupB
  Site: TTATGTCTGGAAAAACATAA at -37 (score 5.9)
  tupB (H16_A1019): Tungstate ABC-type transporter, substrate-binding protein
Operon modE3-H16_A1021-H16_A1022-H16_A1023-H16_A1024
  Site: TTATGTTTTTCCAGACATAA at -127 (score 5.9)
  modE3 (H16_A1020): Molybdate-responsive transcriptional regulator ModE2
  H16_A1021: Putative transmembrane protein
  H16_A1022: Putative ABC-type transporter, permease protein
  H16_A1023: Putative heme-binding protein
  H16_A1024: Conserved hypothetical protein, DUF924
